Transport systems of one family in the Transporter Classification Database (Holins).

Archaeal 4 TMS protein of 171 aas
Example: 4 TMS protein of Natrialba magadii (Natronobacterium magadii)
Protein: D3SX78 - Uncharacterized protein - Natrialba magadii (strain ATCC 43099 / DSM 3394 / NCIMB 2190 / MS3) - 4 TMS

SPW repeat protein of 157 aas and 4 TMSs.
Example: UP of Natrialba taiwanensis
Protein: L9ZK21 - Uncharacterized protein - Natrialba taiwanensis DSM 12281 - 4 TMS

Uncharacterized protein of 184 aas and 4 TMSs.
Example: UP of Saccharomonospora marina
Protein: H5WXB4 - SPW repeat protein - Saccharomonospora marina XMU15 - 4 TMS

SPW repeat protein of 110 aas and 3 or 4 TMSs
Example: SPW repeat protein of Natronococcus jeotgali
Protein: L9WQV2 - SPW repeat protein - Natronococcus jeotgali DSM 18795 - 3 TMS

Uncharacterized protein of 121 aas and 4 TMSs
Example: UP of Nitrolancea hollandica
Protein: I4EGF2 - Uncharacterized protein - Nitrolancea hollandica Lb - 3 TMS

SPW repeat protein of 119 aas and 4 TMSs, Gp25
Example: SPW repeat protein, Gp25, of Rhizobium mesoamericanum [Proteobacteria]
Protein: K0PRD3 - Uncharacterized protein - Rhizobium mesoamericanum STM3625 - 4 TMS

Uncharacterized protein of 133 aas and 4 TMSs.
Example: UP of Kutzneria albida
Protein: W5WK08 - Uncharacterized protein - Kutzneria albida DSM 43870 - 4 TMS

Together, these records describe The Archaeal/Bacterial 4 TMS Putative Holin (AB4Holin) Family (TC 1.E.72).